KIF2C (Homo sapiens): relations recorded in Comparative Toxicogenomics Database
This database curates links between chemicals and genes. Its gene-to-gene pairs are inferred by rule, often only because both genes are linked to the same chemical, so the cited papers may not show a direct effect.

KIF2C has its expression controlled by INS [PMID 28628672]; NOG [PMID 27188386].
KIF2C has its state changed by AQP7 [PMID 11972053, 32406909]; AQP9 [PMID 11972053, 19341753, 32406909]; AS3MT [PMID 28537708, 32406909]; CTSL [PMID 23968587, 32406909]; GSTO1 [PMID 16930657, 32406909]; PNP [PMID 12928150, 19248796, 32406909]; SLCO1B1 [PMID 16479312, 32406909].
KIF2C is affected by 17beta-estradiol [PMID 18310284, 19167446, 25210133, 26372666]; 2,2',4,4'-Tetrabromodiphenyl ether [PMID 31173147]; 2,3-dimethoxynaphthalene-1,4-dione [PMID 19031421]; 2-palmitoylglycerol [PMID 37199045]; 3-isobutyl-1-methyl-7H-xanthine [PMID 28628672]; 4,4'-sulfonyldiphenol [PMID 28628672]; 5-azacytidine [PMID 18720364]; CD437 [PMID 12958071]; Copper [PMID 20971185]; Dasatinib [PMID 20579391]; Enterolactone [PMID 19167446]; FR900359 [PMID 37730182]; N(alpha)-methyl-L-tryptophan [PMID 31054353]; N-Nitrosopyrrolidine [PMID 32234424]; N-acetyl-L-cysteine [PMID 28343997]; Resveratrol [PMID 19167446]; Zinc deficiency [PMID 22171008]; acrylamide [PMID 32763439]; aflatoxin B1 [PMID 20106945]; all-trans-retinoic acid [PMID 16249480, 33167477]; antimycin A [PMID 33512557]; arsenite(3-) [PMID 32406909]; azathioprine [PMID 22623647]; azoxystrobin [PMID 33512557]; benzo[a]pyrene [PMID 19770486, 20064835, 22228805].
KIF2C is affected by benzo[a]pyrene diol epoxide I [PMID 19150397, 20382639]; bis(2-chloroethyl) sulfide [PMID 25102026]; bisphenol A [PMID 25181051, 28628672, 29275510, 30903817, 31601247]; cadmium atom [PMID 19031421]; caffeic acid [PMID 19442820]; caffeine [PMID 35688186]; calcitriol [PMID 21592394]; cisplatin [PMID 27392435, 27594783]; cobalt dichloride [PMID 19320972, 19376846, 24386269]; copper(II) sulfate [PMID 19549813]; coumarin [PMID 35688186]; coumestrol [PMID 19167446]; cyclosporin A [PMID 20106945, 21632981, 25562108]; deguelin [PMID 33512557]; deoxynivalenol [PMID 31863870]; dexamethasone [PMID 28628672]; diallyl trisulfide [PMID 34995734]; dibutyl phthalate [PMID 36828243]; dorsomorphin [PMID 27188386]; doxorubicin [PMID 30031762]; genistein [PMID 18847459]; geraniol [PMID 27683099]; hydrogen peroxide [PMID 28343997]; indometacin [PMID 28628672]; isoflavones [PMID 17374662].
KIF2C is affected by ivermectin [PMID 32959892]; leflunomide [PMID 28988120]; lucanthone [PMID 21148553]; menadione [PMID 20044591]; methyl methanesulfonate [PMID 23649840]; nickel atom [PMID 19031421]; palbociclib [PMID 22869556]; paracetamol [PMID 22230336, 29067470]; perfluorooctanoic acid [PMID 36326898]; phenylmercury acetate [PMID 26272509, 27188386]; phorbol 13-acetate 12-myristate [PMID 19031421]; phytoestrogen [PMID 18310284]; piroxicam [PMID 21858171]; propanal [PMID 26079696]; ribonucleotide; rotenone [PMID 33512557]; sodium arsenite [PMID 29301061]; sunitinib [PMID 31533062]; temozolomide [PMID 31758290]; testosterone [PMID 21592394]; tetrachloroethene [PMID 19031421]; thalidomide [PMID 18720364]; thapsigargin [PMID 19442820]; troglitazone [PMID 19140230]; valproic acid [PMID 21427059, 23179753, 25979313, 28001369].
KIF2C is in a complex with G3BP1.